Relations of Homo sapiens LINC00345 in Comparative Toxicogenomics Database, through Pathway Commons

LINC00345 is affected by aristolochic acid A [PMID 33212167].